MNXR117323: reaction in the MetaNetX namespace

Reaction: diphosphate (MNXM11) + 2 H(+) (MNXM1) + ADP (MNXM40333) + AMP (MNXM728294) + a 2'-phospho-[ligated tRNA] (MNXM730777) = 2 ATP (MNXM3) + an [RNA]-3'-ribonucleoside-2',3'-cyclophosphate (MNXM727720) + a 3'-half-tRNA molecule with a 5'-OH end (MNXM729271) + H2O (WATER)
Mass and charge balanced.
Compounds:
- diphosphate (MNXM11; chebi:33019), HO7P2, charge -3, SMILES [H]OP(=O)([O-])OP(=O)([O-])[O-]
- H(+) (MNXM1; mnx:PROTON), H, charge 1, SMILES [H+]
- ADP (MNXM40333; chebi:456216), C10H12N5O10P2, charge -3, SMILES NC1=NC=NC2=C1N=CN2[C@@H]1O[C@H](COP(=O)([O-])OP(=O)([O-])[O-])[C@@H](O)[C@H]1O
- AMP (MNXM728294; chebi:456215), C10H12N5O7P, charge -2, SMILES NC1=NC=NC2=C1N=CN2[C@@H]1O[C@H](COP(=O)([O-])[O-])[C@@H](O)[C@H]1O
- a 2'-phospho-[ligated tRNA] (MNXM730777; metacycM:2-phospho-ligated-tRNA), C10H13O19P4*4, charge -5, SMILES [*]OP(=O)([O-])OC[C@H]1O[C@@H]([*])[C@H](OP(=O)([O-])[O-])[C@@H]1OP(=O)([O-])OC[C@H]1O[C@@H]([*])[C@H](O)[C@@H]1OP(=O)([O-])O[*]
- ATP (MNXM3; chebi:30616), C10H12N5O13P3, charge -4, SMILES NC1=NC=NC2=C1N=CN2[C@@H]1O[C@H](COP(=O)([O-])OP(=O)([O-])OP(=O)([O-])[O-])[C@@H](O)[C@H]1O
- an [RNA]-3'-ribonucleoside-2',3'-cyclophosphate (MNXM727720; metacycM:Cyclic-Phosphate-Terminated-RNAs), C5H6O9P2*2, charge -2, SMILES [*]OP(=O)([O-])OC[C@H]1O[C@@H]([*])[C@@H]2OP(=O)([O-])O[C@@H]21
- a 3'-half-tRNA molecule with a 5'-OH end (MNXM729271; metacycM:Pre-tRNA-3-prime-half-molecules), C5H8O7P*2, charge -1, SMILES [*]OP(=O)([O-])O[C@H]1[C@@H](O)[C@H]([*])O[C@@H]1CO
- H2O (WATER; mnx:WATER), H2O, charge 0, SMILES [H]O[H]
EC numbers: 6.5.1.M3

The same reaction in each source database:
- MetaCyc RXN-12056: a 5'-half-tRNA molecule with a 2',3'-cyclic phosphate end + a 3'-half-tRNA molecule with a 5'-OH end + 2 ATP + H2O => a 2'-phospho-[ligated tRNA] + AMP + 2 H+ + ADP + diphosphate
